Possible Homo sapiens genes, matched automatically to the figure's text: EP300, STAB2, ARNT, CUL2, HIF3A, EPAS1, VHL, HIF1A, ARNT2

Caption: A) Oxygen-dependent regulation of HIF-1α/HIF-2α. Under conditions in which sufficient oxygen is present (normoxia), prolyl hydroxylases (PHD) catalyze the hydroxylation of two key proline residues within the oxygen dependent degradation domains of HIF-1α and HIF-2α. The hydroxylation reaction catalyzed by PHDs utilizes molecular oxygen and α-ketoglutarate (which is converted to succinate in the reaction) as co-substrates and ferrous iron (Fe(II)) and ascorbate as cofactors. These hydroxylation events form a binding site for the E3 ubiquitin ligase, VHL, which catalyzes ubiquitination and subsequent proteasomal degradation. An additional asparagine residue in the C-terminal activation domain is hydroxylated by factor inhibiting HIF (FIH). Hydroxylation of this asparagine residue disrupts binding of p300 to HIF-α, thereby inhibiting HIF-transcriptional activation potential. Under hypoxic conditions, PHD and FIH activity is inhibited and unhydroxylated HIF-1α and HIF-2α translocate to the nucleus, form a complex with ARNT and p300, and activate transcription of HIF-target genes. B). Transcriptional and translational control of HIF-1α/HIF-2α expression. Reactive oxygen species and pro-inflammatory conditions in the tumour microenvironment stimulate NF-κB-dependent transcriptional activation of HIF-1α, leading to increased expression under normoxic conditions. Activation of the mTOR signaling pathway by PI3K activation or LKB1 loss of function, results in increased cap-dependent translation of HIF-α mRNA. Additionally, the RNA/DNA binding protein, YB-1 is induced in multiple cancer types, and can bind to HIF-1α mRNA to stimulate cap-dependent translation. This leads to increased normoxic expression of HIF- α in cells with constitutively active PI3K signaling.
Paper: The Ever Expanding Role of HIF in Tumour and Stromal Biology. Edward L. LaGory, et al. Nat Cell Biol. ;18(4):356-365. PMC4898054, F1a
Pathway figure: Ever Expanding Role of HIF in Tumour and Stromal Biology
